Coq3, coenzyme Q3 methyltransferase (Rattus norvegicus)
=======================================================

Lipid-related gene in the LIPID MAPS Proteome Database (LMP012575). Gene ID 29309. UniProt Q63159.

Alternate names: hexaprenyldihydroxybenzoate methyltransferase, mitochondrial; DHHB-MT; DHHB-MTase; DHHB methyltransferase; coenzyme Q (ubiquinone); 2-polyprenyl-6-hydroxyphenol methylase; 2-polyprenyl-6-hydroxyphenyl methylase; coenzyme Q3 homolog, methyltransferase; 3-demethylubiquinone-9 3-methyltransferase; dihydroxyhexaprenylbenzoate methyltransferase; 3,4-dihydroxy-5-hexaprenylbenzoate methyltransferase;
Map Location: 5q21
EC Number: 2.1.1.114
Summary: putative 3,4-dihydroxy-5-polyprenylbenzoate-MTase that may participate in the biosynthesis of ubiquinone (coenzyme Q) [RGD, Feb 2006]
Catalytic Activity: S-adenosyl-L-methionine + 3,4-dihydroxy-5-all- trans-polyprenylbenzoate = S-adenosyl-L-homocysteine + 3-methoxy- 4-hydroxy-5-all-trans-polyprenylbenzoate.
Catalytic Activity: S-adenosyl-L-methionine + 3-(all-trans- polyprenyl)benzene-1,2-diol = S-adenosyl-L-homocysteine + 2- methoxy-6-(all-trans-polyprenyl)phenol.
Catalytic Activity: S-adenosyl-L-methionine + 3- demethylubiquinone-n = S-adenosyl-L-homocysteine + ubiquinone-n.
Pathway: Cofactor biosynthesis; ubiquinone biosynthesis.
Similarity: Belongs to the methyltransferase superfamily. UbiG/COQ3 family
Subcellular Location: Mitochondrion matrix .
KEGG pathways: Metabolic pathways; Ubiquinone and other terpenoid-quinone biosynthesis; Ubiquinone biosynthesis, eukaryotes, 4-hydroxybenzoate => ubiquinone
BioCyc pathways: ubiquinol-9 biosynthesis (eukaryotic)
Reactome pathways: Metabolism; Metabolism of lipids and lipoproteins; Ubiquinol biosynthesis
GO function: 2-polyprenyl-6-methoxy-1,4-benzoquinone methyltransferase activity (IEA); 3-demethylubiquinone-9 3-O-methyltransferase activity (IEA); hexaprenyldihydroxybenzoate methyltransferase activity (IMP)
GO process: glycerol metabolic process (IEA); ubiquinone biosynthetic process (IMP)
GO component: mitochondrion (IEA)
Domains: S-adenosyl-L-methionine-dependent methyltransferase; Ubiquinone biosynthesis O-methyltransferase